Eicosanoids
organism not stated, Comparative Toxicogenomics Database, MeSH D015777

Interactions in context:
- PLA2G5 protein promotes the reaction [Zymosan promotes the reaction [PLA2G4A protein results in increased metabolism of Eicosanoids]] (PMID 16407308)
